Cell cycle induction in human cardiomyocytes is dependent on biosynthetic pathway activation
PMC8379496

Automatic matches of the figure's words to Homo sapiens gene names (unchecked): CCND1, CCNB1, CDK1, CDK4, PCK2
